orai1b (ZFIN:ZDB-GENE-050522-100)
GO-CAM causal activity model. Organism: Danio rerio.

Annotated activities:
- orai1b acts causally upstream of or within sarcomere organization [mutant phenotype: PMID 22302996]